Relations of Homo sapiens PTP4A3 in Comparative Toxicogenomics Database, through Pathway Commons
This database curates links between chemicals and genes. Its gene-to-gene pairs are inferred by rule, often only because both genes are linked to the same chemical, so the cited papers may not show a direct effect.

PTP4A3 has its expression controlled by ESR2 [PMID 19059307]; NOG [PMID 27188386].
PTP4A3 is affected by 17beta-estradiol [PMID 22574217]; 2,3,7,8-tetrachlorodibenzodioxine [PMID 19684285, 34747641]; S-(1,2-dichlorovinyl)-L-cysteine [PMID 35811015]; acrylamide [PMID 32763439]; aflatoxin B1 [PMID 30157460]; belinostat [PMID 27188386]; benzo[a]pyrene [PMID 27901495]; bortezomib [PMID 20977926]; cadmium atom [PMID 24376830]; cycloheximide [PMID 19684285]; disodium selenite [PMID 18175754]; dorsomorphin [PMID 27188386]; doxorubicin [PMID 29803840]; endosulfan [PMID 32044604, 32413665]; lipopolysaccharide [PMID 35811015]; mercury dibromide [PMID 26272509, 27188386]; methyl methanesulfonate [PMID 23649840]; phenylmercury acetate [PMID 26272509, 27188386]; quercetin [PMID 21632981]; raloxifene hydrochloride [PMID 19059307]; silicon dioxide [PMID 25895662]; sodium arsenite [PMID 25879800]; sunitinib [PMID 31533062]; tamoxifen [PMID 19059307]; thimerosal [PMID 27188386].
PTP4A3 is affected by urethane [PMID 28818685]; valproic acid [PMID 23179753, 25979313, 26272509, 27188386, 29154799].